# NARS2
Type: protein
Organism: Homo sapiens
Identifier: Q96I59
Protein name: Asparaginyl-tRNA synthetase

Curated causal relations that act on it:
ATF4 (Cyclic AMP-dependent transcription factor ATF-4) increases the expression of NARS2 by transcriptional regulation.
  Evidence (PMID 33384352; Homo sapiens): QRICH1 promotes the expression of translation-related genes. our combined ChIP-seq and RNA-seq analyses identified that QRICH1 and ATF4 were enriched at the promoters of these specific tRNA synthetases, and that ER stress positively regulated their transcription (Fig. 4I). Together, these findings suggest that QRICH1 and ATF4 modulate tRNA metabolic processes to promote secreted protein synthesis during ER stress.